MNXR195096: ubiquitinyl hydrolase 1

Reaction: 7-Amino-4-trifluoro-methylcoumarin (MNXM1137412) + Ubiquitin (MNXM906) = Ubiquitin-AFC (MNXM1137413) + H2O (WATER)
Not balanced or not checked.
Compounds:
- 7-Amino-4-trifluoro-methylcoumarin (MNXM1137412; sabiorkM:32003)
- Ubiquitin (MNXM906; keggC:C00496)
- Ubiquitin-AFC (MNXM1137413; sabiorkM:32004)
- H2O (WATER; mnx:WATER), H2O, charge 0, SMILES [H]O[H]
EC numbers: 3.4.19.12 (ubiquitinyl hydrolase 1)

The same reaction in each source database:
- SABIO-RK 15702: H2O + Ubiquitin-AFC = Ubiquitin + 7-Amino-4-trifluoro-methylcoumarin
